POLE3 (Homo sapiens): relations recorded in Comparative Toxicogenomics Database
Gene-to-gene relations here were derived automatically, often by joining two papers through a shared chemical. They need not mean that one gene acts on the other.

POLE3 is affected by (-)-epigallocatechin 3-gallate [PMID 22079256]; 2,3,7,8-tetrachlorodibenzodioxine [PMID 21570461, 21632981, 22574217, 32109520]; CGP 52608 [PMID 28238834]; Enterolactone [PMID 19167446]; FR900359 [PMID 37730182]; N(alpha)-methyl-L-tryptophan [PMID 31054353]; aflatoxin B1 [PMID 22100608, 27153756]; antimycin A [PMID 33512557]; aristolochic acid A [PMID 33212167]; arsenite(3-) [PMID 22959463]; atrazine [PMID 22378314]; benzo[a]pyrene [PMID 21632981]; bisphenol A [PMID 29275510, 30816183, 32528016, 33221593]; cadmium dichloride [PMID 24527689, 26472689]; cannabidiol [PMID 36519830]; carbamazepine [PMID 24752500]; copper(II) sulfate [PMID 19549813]; coumestrol [PMID 19167446]; cyclosporin A [PMID 21632981, 25562108]; deguelin [PMID 33512557]; diclofenac [PMID 24752500]; disodium selenite [PMID 18175754]; doxorubicin [PMID 29803840]; fenpyroximate [PMID 33512557]; ivermectin [PMID 32959892].
POLE3 is affected by leflunomide [PMID 28988120]; piroxicam [PMID 21858171]; potassium chromate [PMID 22079256]; pyrimidifen [PMID 33512557]; rotenone [PMID 33512557]; tebufenpyrad [PMID 33512557]; valproic acid [PMID 23527032].
POLE3 is in a complex with RORA.